stannous sulfate
Rattus norvegicus, Comparative Toxicogenomics Database, MeSH C058882

Effects on cell and tissue processes:
- stannous sulfate inhibits the reaction [[Flavin Mononucleotide co-treated with Sodium Chloride co-treated with Edetic Acid co-treated with ammonium ferrous sulfate co-treated with NADP metabolite co-treated with Enzymes and Coenzymes] results in increased lipid oxidation] (PMID 106178)
- stannous sulfate inhibits the reaction [[[Flavin Mononucleotide co-treated with Sodium Chloride co-treated with Edetic Acid co-treated with ammonium ferrous sulfate co-treated with NADP metabolite co-treated with Enzymes and Coenzymes] results in increased lipid oxidation] which results in increased abundance of Malondialdehyde] (PMID 106178)
